Goffin2010_L_plantarum_Metabolism (BioModels MODEL1011090000): genome-scale metabolic model of Lactiplantibacillus plantarum
Publication: PMID 20865006, PMID 20865006, PMID 20865006
This is the genome scale metabolic reconstruction of Lactobacillus plantarum described in the article:
Understanding the physiology of Lactobacillus plantarum at zero growth.
Goffin P, van de Bunt B, Giovane M, Leveau JH, Höppener-Ogawa S, Teusink B, Hugenholtz J. Mol Syst Biol. M 2010 Sep 21;6:413. PMID: 20865006 , DOI: 10.1038/msb.2010.67
Situations of extremely low substrate availability, resulting in slow growth, are common in natural environments. To mimic these conditions, Lactobacillus plantarum was grown in a carbon-limited retentostat with complete biomass retention. The physiology of extremely slow-growing L. plantarum--as studied by genome-scale modeling and transcriptomics--was fundamentally different from that of stationary-phase cells. Stress resistance mechanisms were not massively induced during transition to extremely slow growth. The energy-generating metabolism was remarkably stable and remained largely based on the conversion of glucose to lactate. The combination of metabolic and transcriptomic analyses revealed behaviors involved in interactions with the environment, more particularly with plants: production of plant hormones or precursors thereof, and preparedness for the utilization of plant-derived substrates. Accordingly, the production of compounds interfering with plant root development was demonstrated in slow-growing L. plantarum. Thus, conditions of slow growth and limited substrate availability seem to trigger a plant environment-like response, even in the absence of plant-derived material, suggesting that this might constitute an intrinsic behavior in L. plantarum.
This model was downloaded from the supplementary materials ( link ) to the article. To make this file valid SBML the units of all parameters where changed from mmole per gDW per hour to mmole per hour. The model can be used eg. fpr FBA with the COBRA toolbox , amongst others.

The model has 781 reactions, 775 metabolites and 728 genes. Metabolites by compartment: cytosol 549, extra_organism 226.

Subsystems (reactions, genes):
- Reactions with no subsystem: 404, 505
- Exchange and demand reactions: 113, 0
- Transport: 99, 93
- Amino Acid Metabolism: 45, 17
- Nucleotide Salvage Pathways: 24, 7
- Transport  Extracellular: 14, 29
- Cofactor and Prosthetic Group Biosynthesis: 12, 13
- Alternate Carbon Metabolism: 10, 21
- Vitamins  Cofactor Biosynthesis: 8, 5
- Carbohydrate Metabolism: 6, 6
- Central Metabolism: 5, 1
- Cell Envelope Biosynthesis: 5, 5
- Arginine and Proline Metabolism: 4, 4
- Nucleotide Metabolism: 4, 1
- Sterol Biosynthesis: 4, 4
- Lipid  Cell Wall Metabolism: 2, 4
- Methionine Metabolism: 2, 3
- Alanine and aspartate metabolism: 2, 2
- Cysteine Metabolism: 2, 2
- Tyrosine  Tryptophan  and Phenylalanine Metabolism: 2, 6
- Other: 2, 4
- Valine  leucine  and isoleucine metabolism: 2, 1
- Cplx Carb: 2, 1
- Putative: 1, 1
- Citrate Cycle  TCA: 1, 6
- Glutamate metabolism: 1, 1
- Glyoxylate Metabolism: 1, 1
- Pyruvate metabolism: 1, 1
- GlycolysisGluconeogenesis: 1, 1
- Glycine and Serine Metabolism: 1, 1
- Pentose Phosphate Cycle: 1, 2

Biomass reaction protein synthesis LPL belonging to biomass version 60: 0.125 L Alanyl tRNA Ala + 0.04 L Arginyl tRNA Arg + 0.06 L Asparaginyl tRNA Asn + 0.06 L Aspartyl tRNA Asp + 0.306 ATP + 0.011 L Cysteinyl tRNA Cys + 0.083 L Glutaminyl tRNA Gln + 0.023 L Glutamyl tRNA Glu + 0.084 Glycyl tRNA Gly + 2 GTP + 2.306 H2O + 0.017 L Histidyl tRNA His + 0.043 L Isoleucyl tRNA Ile + 0.078 L Leucyl tRNA Leu + 0.066 L Lysine tRNA Lys + 0.022 L Methionyl tRNA Met + 0.034 L Phenylalanyl tRNA Phe + 0.04 L Prolyl tRNA Pro + 0.056 L Seryl tRNA Ser + 0.064 L Threonyl tRNA Thr + 0.006 L Tryptophanyl tRNA Trp + 0.028 L Tyrosyl tRNA Tyr + 0.06 L Valyl tRNA Val => 0.001 L plantarum specific protein composition for biomass version 60 + 0.306 ADP + 2 GDP + 2.306 H + 2.306 Phosphate + 0.125 tRNA Ala + 0.04 tRNA Arg + 0.06 tRNA Asn + 0.06 tRNA Asp + 0.011 tRNA Cys + 0.106 tRNA Glu + 0.084 tRNA Gly + 0.017 tRNA His + 0.043 tRNA Ile + 0.078 tRNA Leu + 0.066 tRNA Lys + 0.022 tRNA Met + 0.034 tRNA Phe + 0.04 tRNA Pro + 0.056 tRNA Ser + 0.064 tRNA Thr + 0.006 tRNA Trp + 0.028 tRNA Tyr + 0.06 tRNA Val

Biomass reaction biomass equation LPL specific: 0.1294 capsular polysaccharide linkage unit LPL specific + 0.000617 DNA LPL specific + 0.00013 lipoteichoic acid n25 LPL specific + 1e-05 moldybdopterin guanine dinucleotide + 0.1462 peptidoglycan with D lac as C terminal residue to form pentadepsipeptide + 0.00243 L plantarum specific protein composition for biomass version 60 + 0.002784 RNA LPL specific + 0.01378 ribitol teichoic acid n25 with glucose substitutions + 27.2 ATP + 1e-05 Biotin + 1.8e-05 Cardiolipin LPL specific + 0.0002 Coenzyme A + 27.2 H2O + 0.000164 1 lysyl phosphatidyl glycerol LPL specific + 0.002 Nicotinamide adenine dinucleotide + 0.000625 Phospatidylglycerol LPL specific + 1e-06 Pyridoxal 5 phosphate + 1e-05 5 6 7 8 Tetrahydrofolate + 1e-05 Thiamine diphosphate + 0.0002 Undecaprenyl diphosphate => 27.2 ADP + 27.2 H + 27.2 Phosphate